Relations of Homo sapiens CCL11 in Comparative Toxicogenomics Database, through Pathway Commons
Gene-to-gene relations here were derived automatically, often by joining two papers through a shared chemical. They need not mean that one gene acts on the other.

CCL11 catalyses a step that precedes the step catalysed by IL1B [PMID 12797483]; PTH [PMID 10984371, 15891005]; VDR [PMID 10984371, 15883634, 16048257].
CCL11 changes the state of ALG2 [PMID 10984371, 18997320]; ALOX5 [PMID 7577949, 10984371]; ALPP [PMID 10984371, 16815919]; ANXA5 [PMID 10984371, 11578147, 16076491]; AOC1 [PMID 10984371, 12072962]; ATP5PF [PMID 12797483, 15949477]; BCL2 [PMID 12797483, 17136320]; BID [PMID 10984371, 12797483, 19284563, 19464277, 23660334]; CALM1 [PMID 1313429, 1708307, 3919143, 7683662, 7750573, 8125934 and 39 more]; CAPN1 [PMID 10984371, 31398423]; CASP3 [PMID 12797483, 19464277, 23660334, 26884717]; CASR [PMID 10984371]; CDK5R1 [PMID 10984371, 18242949]; CP [PMID 10984371, 17242517]; F8 [PMID 10984371, 11513607]; GABBR1 [PMID 10984371, 15627515]; GABBR2 [PMID 10984371, 15627515]; GAST [PMID 9277405, 10984371]; IL1B [PMID 10984371, 21320518]; IL2 [PMID 10984371, 12797483, 21320518, 22429591]; ITGB1BP2 [PMID 10984371, 23184943]; ITIH1 [PMID 10984371, 16768462]; ITIH2 [PMID 10984371, 16768462]; MARCO [PMID 10984371, 18836211]; MGP [PMID 10984371, 18369157].
CCL11 changes the state of MMP2 [PMID 10984371, 11929863, 12797483, 17561096, 22314268]; MMP9 [PMID 10984371, 22314268]; OCLN [PMID 10984371, 11054866]; PARP1 [PMID 12797483, 24100277]; PCDH19 [PMID 10984371, 18469813]; PRL [PMID 6197504, 10984371]; PRLR [PMID 6197504, 10984371]; PRNP [PMID 12797483, 19697239]; PTK2 [PMID 1313429, 1708307, 3919143, 7683662, 7750573, 8125934 and 46 more]; RYR1 [PMID 10984371, 15381065, 15628869]; S100A13 [PMID 10984371, 16766622]; S100A2 [PMID 10984371, 17239974]; S100A8 [PMID 10984371, 17050004]; S100A9 [PMID 10984371, 17050004]; SOD1 [PMID 10984371]; SUGT1 [PMID 10984371, 23184943]; TJP1 [PMID 10984371, 11054866]; TNFAIP6 [PMID 10984371, 16768462]; TNNC1 [PMID 10984371, 18212018]; TP53 [PMID 12797483, 17136320, 22886373]; UMOD [PMID 10984371, 35263610]; WNT5A [PMID 10984371, 24658506].
CCL11 controls consumption of ethanol [PMID 12797483].
CCL11 controls expression of ITGAM.
CCL11 controls production of reactive oxygen species [PMID 12797483].
CCL11 has its expression controlled by ALB [PMID 30953400]; IL13 [PMID 12576300]; IL4; PPARA [PMID 15531761]; TNF.
CCL11 has its state changed by CYP1A1 [PMID 15276085, 22254182]; CYP1A2 [PMID 15276085, 22254182]; CYP1B1 [PMID 15276085, 22254182]; IL13; PTGS2 [PMID 15531761, 18840450]; SLC22A3 [PMID 15531761, 17920670]; TNF.
CCL11 is affected by 1,4-benzoquinone [PMID 17572062]; 2,2',5,5'-tetrachlorobiphenyl [PMID 36804509]; 3-chlorophenol [PMID 18486366]; CGP 52608 [PMID 28238834]; Calcimycin [PMID 21331654]; Delta(9)-tetrahydrocannabinol [PMID 26733986, 29691375]; Fulvic acid [PMID 21331654]; LY294002 [PMID 11980903]; N-acetyl-L-cysteine [PMID 12576300, 26138014]; Resveratrol [PMID 22254182, 23557933]; SB-202190 [PMID 11980903]; Salmeterol xinafoate [PMID 15531761]; U0126 [PMID 11980903]; actinomycin D [PMID 15531761]; apocynin [PMID 22414048]; asbestos [PMID 25162674]; beclomethasone [PMID 17988555]; benzene-1,2,4-triol [PMID 17572062]; benzo[a]pyrene [PMID 27901495]; bis(2-chloroethyl) sulfide [PMID 17620002]; bisphenol A [PMID 25181051, 27685785, 28736254]; budesonide [PMID 17988555]; cadmium dichloride [PMID 26138014]; catechol [PMID 17572062]; chloroquine [PMID 29772762].
CCL11 is affected by dexamethasone [PMID 27568862]; doxorubicin [PMID 29803840]; emamectin benzoate [PMID 36269090]; ethanol [PMID 26733986]; fexofenadine [PMID 15460210]; fluticasone [PMID 15531761]; hydroquinone [PMID 17572062]; ionomycin [PMID 17572062, 17685462]; lipopolysaccharide [PMID 10027076, 15460210, 27568862, 32800949, 33727093]; methotrexate [PMID 17400583, 24449571]; nickel atom [PMID 14575637]; nickel sulfate [PMID 18202158, 18832182]; paracetamol [PMID 26690555]; phorbol 13-acetate 12-myristate [PMID 17572062, 17685462, 21331654]; prednisone [PMID 15523430]; sodium dichromate [PMID 17685462]; synephrine [PMID 25111027]; tacrolimus hydrate [PMID 15948978]; trichostatin A [PMID 14575637]; troglitazone [PMID 12644321, 15531761]; zinc dichloride [PMID 19428942].
CCL11 is in a complex with CCR3; RELA; RORA.